Pathway: putrescine degradation
Organism: Pectobacterium carotovorum subsp. carotovorum (strain PC1)

Class: Amine and polyamine degradation

Sub-pathway: 4-aminobutanoate from 4-aminobutanal
Step 1 of 1: Gamma-aminobutyraldehyde dehydrogenase, gene patD (PC1_1415), UniProt C6DD82, EC 1.2.1.19, 1.2.1.-
  4-aminobutanal + NAD(+) + H2O => 4-aminobutanoate + NADH + 2 H(+) [RHEA:19105]
  5-aminopentanal + NAD(+) + H2O => 5-aminopentanoate + NADH + 2 H(+) [RHEA:61632]
  Evidence for the pathway: by sequence model
